Beta-enolase (gene ENO3, UniProt P86978, HMDBP13217); also called 2-phospho-D-glycerate hydro-lyase, Enolase 3, Muscle-specific enolase, Skeletal muscle enolase, MSE

Organism: Thunnus albacares
EC: 4.2.1.11

Reactions:
reaction R00658 (experimental data)

Pathways:
glycolysis

Gene Ontology:
Biological process: glycolysis
Cellular component: cytoplasm
Molecular function: metal ion binding; phosphopyruvate hydratase activity

References:
PMID 23786287